Reaction: adenosine 5'-phosphosulfate + NH4(+) = 2 H(+) + adenosine 5'-phosphoramidate + sulfate
Mass and charge balanced.
Compounds:
- adenosine 5'-phosphosulfate (MNXM1103086; chebi:58243), C10H12N5O10PS, charge -2, SMILES NC1=NC=NC2=C1N=CN2[C@@H]1O[C@H](COP(=O)([O-])OS(=O)(=O)[O-])[C@@H](O)[C@H]1O
- NH4(+) (MNXM729302; chebi:28938), H4N, charge 1, SMILES [H][N+]([H])([H])[H]
- H(+) (MNXM1; mnx:PROTON), H, charge 1, SMILES [H+]
- adenosine 5'-phosphoramidate (MNXM3529; chebi:57890), C10H14N6O6P, charge -1, SMILES NC1=NC=NC2=C1N=CN2[C@@H]1O[C@H](COP(N)(=O)[O-])[C@@H](O)[C@H]1O
- sulfate (MNXM58; chebi:16189), O4S, charge -2, SMILES O=S(=O)([O-])[O-]

The same reaction in each source database:
- KEGG: Adenylyl sulfate + Ammonia <=> Adenosine 5'-phosphoramidate + Sulfate
- MetaCyc: adenosine 5'-phosphosulfate + ammonium => adenosine 5'-phosphoramidate + sulfate + 2 H+
- Rhea: adenosine 5'-phosphosulfate + NH4(+) = adenosine 5'-phosphoramidate + sulfate + 2 H(+)
- ModelSEED: NH3 + APS = Sulfate + 2 H+ + Adenosine 5'-phosphoramidate
- ModelSEED: APS + NH4+ = Sulfate + 2 H+ + Adenosine 5'-phosphoramidate

Names: adenylyl-sulfate:ammonia adenylyltransferase; Adenylyl-sulfate:ammonia adenylyltransferase; APSAT; Adenylylsulfate:ammonia adenylyltransferase; R01619; adenylylsulfate-ammonia adenylyltransferase; adenylylsulfate:ammonia adenylyltransferase; adenylylsulfate--ammonia adenylyltransferase
EC numbers: 2.7.7.51 (adenylylsulfate--ammonia adenylyltransferase)
Source identifiers: KEGG R01619, MetaCyc 2.7.7.51-RXN, Rhea 19197, ModelSEED rxn01185, ModelSEED rxn42308
MetaNetX MNXR107091
